(R)-pantothenate biosynthesis in Vibrio atlanticus (strain LGP32) (Vibrio splendidus (strain Mel32))

Class: Cofactor biosynthesis

Sub-pathway: (R)-pantoate from 3-methyl-2-oxobutanoate
Step 1 of 2: 3-methyl-2-oxobutanoate hydroxymethyltransferase, gene panB (VS_2532), UniProt B7VK03, EC 2.1.2.11
  (6R)-5,10-methylene-5,6,7,8-tetrahydrofolate + 3-methyl-2-oxobutanoate + H2O = 2-dehydropantoate + (6S)-5,6,7,8-tetrahydrofolate [RHEA:11824]
  Cofactors: Mg(2+)
  Location: Cytoplasm
  Evidence for the pathway: by sequence model

Sub-pathway: (R)-pantothenate from (R)-pantoate and beta-alanine
Step 1 of 1: Pantothenate synthetase, gene panC (VS_2533), UniProt B7VK04, EC 6.3.2.1
  (R)-pantoate + beta-alanine + ATP = (R)-pantothenate + AMP + diphosphate + H(+) [RHEA:10912]
  Location: Cytoplasm
  Evidence for the pathway: by sequence model
